Reaction pattern (SMIRKS) and its reactant and product patterns
[H:6][C:1]([#6:4])([#16;H1v2])[#1,#6:5]
[H:6][C:1]([H])([#6:4])[#1,#6:5]

Rule Thiol > RH + H2S: [H:6][C:1]([#6:4])([#16;H1v2])[#1,#6:5]>>[H:6][C:1]([H])([#6:4])[#1,#6:5]